A compound

Properties
* Formula: C43H89O6P
* Exact mass: 732.6397
* Mol weight: 733.14

Reactions
* this compound + 8 NAD+ <=> 2,3-Bis-(O-geranylgeranyl)-sn-glycerol 1-phosphate + 8 NADH + 8 H+ (R10325, EC 1.3.1.101)
* this compound + 8 NADP+ <=> 2,3-Bis-(O-geranylgeranyl)-sn-glycerol 1-phosphate + 8 NADPH + 8 H+ (R10326, EC 1.3.1.101)
* this compound + Acceptor <=> 2,3-Bis-(O-geranylgeranyl)-sn-glycerol 1-phosphate + Reduced acceptor (R10331, EC 1.3.7.11)

Pathways
* Glycerophospholipid metabolism (map00564)
* Biosynthesis of secondary metabolites (map01110)

The compound described above: 2,3-Bis-(O-phytanyl)-sn-glycerol 1-phosphate
KEGG compound C20518

Cross-references
* PubChem: 172232267
* PDB-CCD: L1P[PDBj]
